octane oxidation in an organism that the file does not name
Subsystem of OptFlux repository model iCyn731, a genome-scale metabolic model of an organism that the file does not name. It holds 1 reaction and 5 genes.
The model file names no subsystems; reactions are grouped by the subsystem or pathway that their identifiers have in BiGG, VMH, KEGG or MetaCyc, so a group may be only a fragment of its pathway.

1. fatty-acid--CoA ligase (octanoate), peroxisomal (rxn09444), EC 6.2.1.3
   H+ + ATP + CoA + octanoate -> PPi + AMP + Octanoyl-CoA  (cytosol)
   Genes: Cyan7425_1330 or Cyan7425_2876 or Cyan7425_4979 or Cyan7425_0001 or Cyan7425_3066